NR3C2, nuclear receptor subfamily 3, group C, member 2 (Macaca mulatta)
============================================================

Lipid-related gene in the LIPID MAPS Proteome Database (LMP014436). Gene ID 704789.

Alternate names: nuclear receptor subfamily 3, group C, member 2;
Map Location: chromosome:5